ZBTB43: innate immunity interactions
Curated in InnateDB. Organism: Homo sapiens.

- ARR3 interacts with ZBTB43 (physical association). two hybrid, PMID 25416956
- ZBTB43 interacts with ELAVL1 (physical association; ZBTB43 rna). anti bait coimmunoprecipitation, epithelial cell, cervical cell line, PMID 19322201